Fnip1 (MGI:MGI:2444668)
Organism: Mus musculus
Type: Gene Ontology causal activity model

Annotated activities:
- Fnip1 acts causally upstream of or within regulation of pro-B cell differentiation [PMID 22709692]
- Fnip1 acts causally upstream of or within negative regulation of TOR signaling [PMID 22608497]
- Fnip1 acts causally upstream of or within immature B cell differentiation (occurs in bone marrow) [PMID 22608497]
- Fnip1 acts causally upstream of or within positive regulation of B cell apoptotic process [PMID 22608497]
- Fnip1 acts causally upstream of or within immature B cell differentiation (occurs in spleen) [PMID 22608497]
- Fnip1 acts causally upstream of or within cellular response to starvation (occurs in precursor B cell) [PMID 22608497]
- Fnip1 acts causally upstream of or within negative regulation of apoptotic process [PMID 22709692]
Other statements:
- Fnip1 (located in cytoplasm (part of B cell)) [PMID 22608497]